Nr2e3 (MGI:MGI:1346317)
GO-CAM causal activity model. Organism: Mus musculus.

Annotated activities:
- Nr2e3 has DNA-binding transcription factor activity [direct assay: PMID 15689355]
- Nr2e3 acts causally upstream of or within negative regulation of cell population proliferation [mutant phenotype: PMID 12407160]
- Nr2e3 acts causally upstream of or within negative regulation of transcription by RNA polymerase II (input Opn1mw) [genetic interaction: PMID 15689355]
- Nr2e3 acts causally upstream of or within retina development in camera-type eye [mutant phenotype: PMID 21052544]
- Nr2e3 acts causally upstream of or within positive regulation of transcription by RNA polymerase II (input Rho) [genetic interaction: PMID 15689355]
- Nr2e3 acts causally upstream of or within eye photoreceptor cell development [mutant phenotype: PMID 21052544]
- Nr2e3 acts causally upstream of or within retina development in camera-type eye (results in development of retina) [mutant phenotype: PMID 12407160]
- Nr2e3 acts causally upstream of or within negative regulation of transcription by RNA polymerase II (input Opn1sw) [genetic interaction: PMID 15689355]
- Nr2e3 acts causally upstream of or within positive regulation of gene expression (input Rho) [genetic interaction: PMID 15689355]
- Nr2e3 has protein binding; input Crx [physical interaction: PMID 15689355]
Other statements:
- Nr2e3 (located in nucleus (part of retina)) [direct assay: PMID 15689355]
- Nr2e3 (part of transcription regulator complex) [direct assay: PMID 15689355]